DHX37 (Homo sapiens): relations recorded in Comparative Toxicogenomics Database
Gene-to-gene relations here were derived automatically, often by joining two papers through a shared chemical. They need not mean that one gene acts on the other.

DHX37 has its expression controlled by INS [PMID 28628672].
DHX37 is affected by 17beta-estradiol [PMID 31614463]; 2,3,7,8-tetrachlorodibenzodioxine [PMID 22903824]; 3-isobutyl-1-methyl-7H-xanthine [PMID 28628672]; 4,4'-sulfonyldiphenol [PMID 28628672]; CGP 52608 [PMID 28238834]; N(alpha)-methyl-L-tryptophan [PMID 31054353]; acrolein [PMID 32845096]; acrylamide [PMID 32763439]; aflatoxin B1 [PMID 30157460]; benzo[a]pyrene [PMID 27901495]; benzo[e]pyrene [PMID 30157460]; bisphenol A [PMID 33376534]; bisphenol F [PMID 28628672]; chloroacetaldehyde [PMID 25596134]; cidofovir anhydrous [PMID 25596134]; cisplatin [PMID 27594783]; clodronic acid [PMID 25596134]; cyclosporin A [PMID 25596134]; dexamethasone [PMID 28628672]; dicrotophos [PMID 28302478]; dioxygen [PMID 25596134]; doxorubicin [PMID 29803840]; ethyl methanesulfonate [PMID 23649840]; fenofibrate [PMID 25596134]; ibuprofen [PMID 25596134].
DHX37 is affected by indometacin [PMID 28628672]; methapyrilene [PMID 30157460]; ozone [PMID 32845096]; potassium dichromate [PMID 23718831]; ribonucleotide; sunitinib [PMID 31533062]; temozolomide [PMID 31758290]; urethane [PMID 28818685]; valproic acid [PMID 25979313].
DHX37 is in a complex with RORA.